Lesiczka2024 - Genome-scale metabolic model of Rickettsia helvetica (BioModels MODEL2404170002): Aflatoxin biosynthesis
Organism: Rickettsia helvetica
1 reaction and 1 gene.
The model assigns no subsystems; reactions are grouped by the KEGG pathway of their KEGG reaction, so a group may be only a fragment of its pathway.

reaction | equation | compartment | EC | gene rule | PMID
ACCOAC: Acetyl-CoA carboxylase | Acetyl-CoA + ATP + Bicarbonate => ADP + H+ + Malonyl CoA + Phosphate | cytosol | 6.4.1.2 | Ir9_Rh_01315 | -